microRNA: hsa-miR-421
Species: Homo sapiens
Database: miRTarBase
Content: experimentally tested microRNA to target interactions; genes are those of the organism named

Repressed targets with strong evidence (12):
- ATM (ATM serine/threonine kinase): Luciferase reporter assay, qRT-PCR, Western blot (site UCCUGCUGUUUAUAUCUGUUGAU, UCCUGCUGUUUAUAUCU); Luciferase reporter assay, qRT-PCR, Western blot; Luciferase reporter assay; PMID 20080624, 23818585, 23199656
- CASP3 (caspase 3): qRT-PCR, Western blot; Luciferase reporter assay, Immunofluorescence, Immunohistochemistry, qRT-PCR, Western blot (site CTGTTGAA, GACAACTT); PMID 25041019, 27016414
- CBX7 (chromobox 7): qRT-PCR, Western blot; PMID 19802518
- CDH1 (cadherin 1): Luciferase reporter assay, Immunofluorescence, Immunohistochemistry, qRT-PCR, Western blot (site TGTTGAA, ACAACTT); PMID 27016414
- EXOC6B (exocyst complex component 6B): In situ hybridization, Luciferase reporter assay, qRT-PCR, Western blotting (site GAAAUAUUUCUGCCACUGUUGAU); PMID 32884301
- FGD5-AS1 (FGD5 antisense RNA 1): Luciferase reporter assay, qRT-PCR, Western blotting; PMID 34046402
- FOXO4 (forkhead box O4): Luciferase reporter assay, Western blot (site CUGGUCACACACAGGUGUUUGAAG, CUGGUCACACACAGGUGUUUCUAG); PMID 23707940
- RBMXL1 (RBMX like 1): qRT-PCR, Western blot; PMID 19802518
- RSU1 (Ras suppressor protein 1): In situ hybridization, Luciferase reporter assay, qRT-PCR, Western blotting (site CUUUUCACUCUUUCUGUUGAUUCACCUA); PMID 32884301
- SIRT3 (sirtuin 3): Luciferase reporter assay (site UGACCUAGGAAAACUGUACAA); PMID 27107702
- SMAD4 (SMAD family member 4): Luciferase reporter assay, qRT-PCR, Western blot (site CUGUGAAUGAGGAAUAGGAGUGA); PMID 21352803
- TMEM100 (transmembrane protein 100): Luciferase reporter assay, qRT-PCR (site auagCUAAUAGAUG-CUGUUGGg -uaaUCCAAUAUAGCACUUUUGAu); PMID 35371319

Weak evidence from CLASH, PMID 23622248 (104):
- CASP2 (caspase 2)
- FAM168B (family with sequence similarity 168 member B)
- HADHA (hydroxyacyl-CoA dehydrogenase trifunctional multienzyme complex subunit alpha)
- RPL26L1 (ribosomal protein L26 like 1)
- CEP57 (centrosomal protein 57)
- SLC66A1 (solute carrier family 66 member 1)
- RASAL1 (RAS protein activator like 1)
- SLIT1 (slit guidance ligand 1)
- ZC3H7B (zinc finger CCCH-type containing 7B)
- HTT (huntingtin)
- PRCC (proline rich mitotic checkpoint control factor)
- AP3B1 (adaptor related protein complex 3 subunit beta 1)
- PPP1R13B (protein phosphatase 1 regulatory subunit 13B)
- PRR7 (proline rich 7, synaptic)
- HSP90AA1 (heat shock protein 90 alpha family class A member 1)
- DDX20 (DEAD-box helicase 20)
- ISY1 (ISY1 spliceosome associated protein)
- ZXDA (zinc finger X-linked duplicated A)
- SENP7 (SUMO specific peptidase 7)
- RANBP2 (RAN binding protein 2)
- MLXIP (MLX interacting protein)
- RALGAPB (Ral GTPase activating protein non-catalytic subunit beta)
- PPARGC1A (PPARG coactivator 1 alpha)
- OTUD1 (OTU deubiquitinase 1)
- PPP2CB (protein phosphatase 2 catalytic subunit beta)
- COPA (coat protein complex I subunit alpha)
- SMCHD1 (structural maintenance of chromosomes flexible hinge domain containing 1)
- TUBA1B (tubulin alpha 1b)
- CAP1 (cyclase associated actin cytoskeleton regulatory protein 1)
- GFOD2 (Gfo/Idh/MocA-like oxidoreductase domain containing 2)
- PSME1 (proteasome activator subunit 1)
- SRP9 (signal recognition particle 9)
- AHNAK (AHNAK nucleoprotein)
- USO1 (USO1 vesicle transport factor)
- CDC37 (cell division cycle 37, HSP90 cochaperone)
- ZNF280C (zinc finger protein 280C)
- ITPK1 (inositol-tetrakisphosphate 1-kinase)
- SLC25A6 (solute carrier family 25 member 6)
- EIF4G2 (eukaryotic translation initiation factor 4 gamma 2)
- MRPL38 (mitochondrial ribosomal protein L38)
- FBXO11 (F-box protein 11)
- FAT2 (FAT atypical cadherin 2)
- BLTP2 (bridge-like lipid transfer protein family member 2)
- SPECC1L (sperm antigen with calponin homology and coiled-coil domains 1 like)
- EIF4A1 (eukaryotic translation initiation factor 4A1)
- ZMYND8 (zinc finger MYND-type containing 8)
- RAB2B (RAB2B, member RAS oncogene family)
- DNAJC16 (DnaJ heat shock protein family (Hsp40) member C16)
- AMZ2 (archaelysin family metallopeptidase 2)
- SFXN1 (sideroflexin 1)
- EEF1A1 (eukaryotic translation elongation factor 1 alpha 1)
- DUS3L (dihydrouridine synthase 3 like)
- COPRS (coordinator of PRMT5 and differentiation stimulator)
- NCAPG (non-SMC condensin I complex subunit G)
- P3H4 (prolyl 3-hydroxylase family member 4 (inactive))
- SLC9A6 (solute carrier family 9 member A6)
- MSL3 (MSL complex subunit 3)
- INPP4A (inositol polyphosphate-4-phosphatase type I A)
- PAXBP1 (PAX3 and PAX7 binding protein 1)
- RAB11FIP1 (RAB11 family interacting protein 1)
- MTHFD2 (methylenetetrahydrofolate dehydrogenase (NADP+ dependent) 2, methenyltetrahydrofolate cyclohydrolase)
- MCFD2 (multiple coagulation factor deficiency 2, ER cargo receptor complex subunit)
- SRPRA (SRP receptor subunit alpha)
- GRK6 (G protein-coupled receptor kinase 6)
- CD276 (CD276 molecule)
- RAB26 (RAB26, member RAS oncogene family)
- PHLPP2 (PH domain and leucine rich repeat protein phosphatase 2)
- AGO1 (argonaute RISC component 1)
- DUSP3 (dual specificity phosphatase 3)
- RASL10B (RAS like family 10 member B)
- H4C15 (H4 clustered histone 15)
- ATXN2L (ataxin 2 like)
- RPS10 (ribosomal protein S10)
- ATP6V0C (ATPase H+ transporting V0 subunit c)
- TRIM27 (tripartite motif containing 27)
- DFFB (DNA fragmentation factor subunit beta)
- RHOB (ras homolog family member B)
- CNOT1 (CCR4-NOT transcription complex subunit 1)
- CDC42SE2 (CDC42 small effector 2)
- ARB2A (ARB2 cotranscriptional regulator A)
- LMCD1 (LIM and cysteine rich domains 1)
- NCDN (neurochondrin)
- GAREM2 (GRB2 associated regulator of MAPK1 subtype 2)
- PCNX4 (pecanex 4)
- FAM32A (family with sequence similarity 32 member A)
- RHOBTB2 (Rho related BTB domain containing 2)
- CTC1 (CST telomere replication complex component 1)
- PARP10 (poly(ADP-ribose) polymerase family member 10)
- RPS18 (ribosomal protein S18)
- LARS2 (leucyl-tRNA synthetase 2, mitochondrial)
- SEPTIN2 (septin 2)
- NR3C1 (nuclear receptor subfamily 3 group C member 1)
- RIF1 (replication timing regulatory factor 1)
- ACOT9 (acyl-CoA thioesterase 9)
- TMEM109 (transmembrane protein 109)
- GCSH (glycine cleavage system protein H)
- DOK4 (docking protein 4)
- NPM1 (nucleophosmin 1)
- CMAS (cytidine monophosphate N-acetylneuraminic acid synthetase)
- RPL18A (ribosomal protein L18a)
- TSR1 (TSR1 ribosome maturation factor)
- LBR (lamin B receptor)
- PHKA1 (phosphorylase kinase regulatory subunit alpha 1)
- FKBP8 (FKBP prolyl isomerase 8)

Weak evidence from HITS-CLIP, PMID 19536157 (5):
- BACE1 (beta-secretase 1)
- CCDC39 (coiled-coil domain 39 molecular ruler complex subunit)
- MAZ (MYC associated zinc finger protein)
- RHOH (ras homolog family member H)
- TLK1 (tousled like kinase 1)

Weak evidence from HITS-CLIP, PMID 23313552 (5):
- BAHD1 (bromo adjacent homology domain containing 1)
- COL4A1 (collagen type IV alpha 1 chain)
- NEGR1 (neuronal growth regulator 1)
- SOD2 (superoxide dismutase 2)
- ZFP64 (ZFP64 zinc finger protein)

Weak evidence from HITS-CLIP, PMID 23824327 (20):
- CSE1L (chromosome segregation 1 like)
- VSIG10 (V-set and immunoglobulin domain containing 10)
- TREM1 (triggering receptor expressed on myeloid cells 1)
- CD226 (CD226 molecule)
- GRK3 (G protein-coupled receptor kinase 3)
- ZNF208 (zinc finger protein 208)
- NFE2L1 (NFE2 like bZIP transcription factor 1)
- TCF7L2 (transcription factor 7 like 2)
- MYBPC1 (myosin binding protein C1)
- POLG (DNA polymerase gamma, catalytic subunit)
- TET1 (tet methylcytosine dioxygenase 1)
- KCNN3 (potassium calcium-activated channel subfamily N member 3)
- FAM89A (family with sequence similarity 89 member A)
- FBXL16 (F-box and leucine rich repeat protein 16)
- NPTX1 (neuronal pentraxin 1)
- INTU (inturned planar cell polarity protein)
- RREB1 (ras responsive element binding protein 1)
- ZNF652 (zinc finger protein 652)
- TNRC6C (trinucleotide repeat containing adaptor 6C)
- KCNMB4 (potassium calcium-activated channel subfamily M regulatory beta subunit 4)

Weak evidence from HITS-CLIP, PMID 28735896 (1):
- RGS2 (regulator of G protein signaling 2)

Weak evidence from PAR-CLIP, PMID 20371350 (8):
- RACGAP1 (Rac GTPase activating protein 1)
- TUBB2A (tubulin beta 2A class IIa)
- YTHDF1 (YTH N6-methyladenosine RNA binding protein F1)
- ID4 (inhibitor of DNA binding 4)
- REST (RE1 silencing transcription factor)
- TXNRD1 (thioredoxin reductase 1)
- UQCRFS1 (ubiquinol-cytochrome c reductase, Rieske iron-sulfur polypeptide 1)
- QSER1 (glutamine and serine rich 1)

Weak evidence from PAR-CLIP, PMID 21572407 (10):
- ASB16 (ankyrin repeat and SOCS box containing 16)
- CSNK1A1 (casein kinase 1 alpha 1)
- GAS1 (growth arrest specific 1)
- GJD3 (gap junction protein delta 3)
- GOSR1 (golgi SNAP receptor complex member 1)
- PNPO (pyridoxamine 5'-phosphate oxidase)
- PRICKLE2 (prickle planar cell polarity protein 2)
- RGR (retinal G protein coupled receptor)
- RSRC1 (arginine and serine rich coiled-coil 1)
- TPRG1L (tumor protein p63 regulated 1 like)

Weak evidence from PAR-CLIP, PMID 22012620 (11):
BTRC, GJB7, HOXA9, IGF1, JARID2, PARP11, SLC28A1, SLC6A13, SYT4, TRIM4, XIAP

Weak evidence from PAR-CLIP, PMID 22100165 (2):
CASTOR2 NBPF8

Weak evidence from PAR-CLIP, PMID 22291592 (1):
- NALF2 (NALCN channel auxiliary factor 2)

Weak evidence from PAR-CLIP, PMID 23446348 (4):
TSC22D3, UBE2D3, PDPK1, GALK2

Weak evidence from PAR-CLIP, PMID 23592263 (7):
MTAP TM9SF1 VMP1 CEBPD ARHGAP22 VPS37C TMEM37

Weak evidence from PAR-CLIP, PMID 24398324 (3):
PPTC7, ZNG1A, ZNG1E

Weak evidence from PAR-CLIP, PMID 26701625 (2):
E2F6 SCD

Weak evidence from PAR-CLIP, PMID 27292025 (8):
- RIMS4 (regulating synaptic membrane exocytosis 4)
- ZNF219 (zinc finger protein 219)
- C5orf46 (chromosome 5 open reading frame 46)
- AP1G1 (adaptor related protein complex 1 subunit gamma 1)
- DGKH (diacylglycerol kinase eta)
- GMNN (geminin DNA replication inhibitor)
- SPINT2 (serine peptidase inhibitor, Kunitz type 2)
- LSM4 (LSM4 homolog, U6 small nuclear RNA and mRNA degradation associated)

Weak evidence from Sequencing, PAR-CLIP, PMID 20371350 (1):
ZNF678

Weak evidence from Sequencing, PMID 20371350 (35):
SRSF7, CREBZF, LIN7C, MAPK8, ZFP36L2, NDC1, EIF3K, FHIP2A, SREK1IP1, NIPBL, TAF9, NXPE3, VAPA, GID8, NSL1, PABIR1, ZNF30, CD46, SKIC3, POLR2D, AFF4, RGMB, CREBRF, RBBP7, GID4,
DDX3X, ATG2B, RND3, MIS18BP1, DDX39A, CEBPB, NR6A1, LIMS1, RNF138, DNAJC27
